EIF3A: innate immunity interactions
Curated in InnateDB. Organism: Homo sapiens.

- Complex of 11 interactors (physical association). coimmunoprecipitation, epithelial cell, cervical cancer cell line, PMID 18628297
- RNF2 interacts with EIF3A (physical association). anti bait coimmunoprecipitation, epithelial cell, prostate gland, PMID 24457600; affinity chromatography technology, PMID 24457600